MNXR176768: RXN-3164.c

Reaction: 4-O-(indol-3-ylacetyl)-beta-D-glucose (MNXM11878) + H2O (WATER) = beta-D-glucose (MNXM1364060) + H(+) (MNXM1) + (indol-3-yl)acetate (MNXM383)
Mass and charge balanced.
Compounds:
- 4-O-(indol-3-ylacetyl)-beta-D-glucose (MNXM11878; metacycM:INDOLE-3-ACETYL-BETA-4-D-GLUCOSE), C16H19NO7, charge 0, SMILES O=C(CC1=CNC2=C1C=CC=C2)O[C@H]1[C@H](O)[C@@H](O)[C@H](O)O[C@@H]1CO
- H2O (WATER; mnx:WATER), H2O, charge 0, SMILES [H]O[H]
- beta-D-glucose (MNXM1364060; chebi:15903), C6H12O6, charge 0, SMILES OC[C@H]1O[C@@H](O)[C@H](O)[C@@H](O)[C@@H]1O
- H(+) (MNXM1; mnx:PROTON), H, charge 1, SMILES [H+]
- (indol-3-yl)acetate (MNXM383; chebi:30854), C10H8NO2, charge -1, SMILES O=C([O-])CC1=CNC2=C1C=CC=C2
EC numbers: 3.1.-.-

The same reaction in each source database:
- ModelSEED rxn23836 (RXN-3164.c): H2O + 4-O-indol-3-ylacetyl-beta-D-glucose = H+ + beta-D-Glucose + Indoleacetate
